Compound: Di-n-propylphthalate
KEGG compound C14469
Also called: Dipropyl phthalate

Properties:
- Formula: C14H18O4
- Exact mass: 250.1205
- Mol weight: 250.29

Classification:
- Endocrine disrupting compounds > Plasticizers and plastics > Phthalates

Cross-references:
- CAS: 131-16-8
- PubChem: 17395469
- ChEBI: 60069
- NIKKAJI: J46.704I
